Organism: Brevibacillus brevis (Bacillus brevis)

Sub-pathway: L-ornithine and urea from L-arginine
Step 1 of 1: Arginase, gene rocF, UniProt Q7M0Z3, EC 3.5.3.1
  L-arginine + H2O = urea + L-ornithine [RHEA:20569]
  Cofactors: Mn(2+)
  Regulation: Allosterically activated by L-arginine.
  Evidence for the pathway: by similarity

Pathway: urea cycle (nitrogen metabolism) in Brevibacillus brevis (Bacillus brevis).
